EC 1.3.1.95, acrylyl-CoA reductase (NADH) (SABIO-RK enzyme)
Other names: EC Classification 1.3.1.95
Class: Oxidoreductases > Acting on the CH-CH group of donors > With NAD(+) or NADP(+) as acceptor

Reactions measured:
- NADH + H+ + Acryloyl-CoA <-> NAD+ + Propanoyl-CoA
- NADH + H+ + 3-Buten-2-one <-> Unknown + NAD+
- Propanoyl-CoA + Ferricenium hexafluorophosphate <-> Acryloyl-CoA + Ferrocene + Hexafluorophosphate
- Butanoyl-CoA + Ferricenium hexafluorophosphate <-> Crotonoyl-CoA + Ferrocene + Hexafluorophosphate
- NADH + H+ + Iodonitrotetrazolium <-> NAD+ + Reduced iodonitrotetrazolium
- NADH + H+ + O2 <-> NAD+ + H2O2